A compound

[Properties]
* Formula: C27H48O8S
* Exact mass: 532.3070
* Mol weight: 532.73

[Reactions]
* 3alpha,7alpha,12alpha,26-Tetrahydroxy-5beta-cholestane <=> this compound (R04808)

[Pathways]
* Primary bile acid biosynthesis (map00120)

[Classification]
* Lipids > ST  Sterol lipids > ST05 Steroid conjugates > ST0502 Sulfates

This compound is 5beta-Cyprinolsulfate.
KEGG compound C05468

[Cross-references]
* PubChem: 7828
* ChEBI: 177282 181350 2149
* LIPIDMAPS: LMST05020004
* J-GLOBAL: J2.755.981F
